Pathway: dTDP-L-rhamnose biosynthesis
Organism: Salmonella anatum

Class: Carbohydrate biosynthesis

Member: Glucose-1-phosphate thymidylyltransferase, gene rmlA, UniProt P55254, EC 2.7.7.24
  dTTP + alpha-D-glucose 1-phosphate + H(+) = dTDP-alpha-D-glucose + diphosphate [RHEA:15225]
  Cofactors: Mg(2+)
  Function: Catalyzes the formation of dTDP-glucose, from dTTP and glucose 1-phosphate, as well as its pyrophosphorolysis.
